iSBO_1134: Citric Acid Cycle
Organism: Shigella boydii Sb227
14 reactions and 20 genes.

- 2-Demethylmenaquinol 8 + Fumarate => 2-Demethylmenaquinone 8 + Succinate in the cytosol. Fumarate reductase (EC 1.3.99.1), encoded by frdD and frdC and frdB and frdA. MetaNetX MNXR99639.
- ATP + CoA + Succinate <=> ADP + Phosphate + Succinyl-CoA in the cytosol. Succinyl-CoA synthetase (ADP-forming) (EC 6.2.1.5), encoded by sucC and sucD. Rhea 17664, 17663; KEGG R00405; MetaNetX MNXR104635.
- Fumarate + H2O <=> L-Malate in the cytosol. Fumarase (EC 4.2.1.2), encoded by fumA or fumC. Rhea 12463, 12461; KEGG R01082; MetaNetX MNXR99705.
- L-Malate + NAD+ <=> H+ + NADH + Oxaloacetate in the cytosol. Malate dehydrogenase (EC 1.1.1.37, 1.1.1.299), encoded by mdh. Rhea 21432, 21433; KEGG R00342; MetaNetX MNXR101439.
- Acetyl-CoA + H2O + Oxaloacetate => Citrate + CoA + H+ in the cytosol. Citrate synthase (EC 2.3.3.16, 2.3.3.1, 2.3.3.3), encoded by gltA. Rhea 16847, 16846; KEGG R00351; MetaNetX MNXR96920.
- Citrate <=> Cis-Aconitate + H2O in the cytosol. Aconitase (half-reaction A, Citrate hydro-lyase) (EC 4.2.1.3), encoded by acnB. Rhea 10230, 10229; KEGG R01325; MetaNetX MNXR95386.
- Cis-Aconitate + H2O <=> Isocitrate in the cytosol. Aconitase (half-reaction B, Isocitrate hydro-lyase) (EC 4.2.1.3), encoded by acnB. Rhea 22145, 22144; KEGG R01900; MetaNetX MNXR95387.
- Isocitrate + NADP+ <=> 2-Oxoglutarate + CO2 + NADPH in the cytosol. Isocitrate dehydrogenase (NADP) (EC 1.1.1.42), encoded by icdA. Rhea 19629, 19630; KEGG R00267; MetaNetX MNXR100781.
- 2-Oxoglutarate + CoA + NAD+ => CO2 + NADH + Succinyl-CoA in the cytosol. 2-Oxogluterate dehydrogenase (EC 1.2.1.52, 2.3.1.61, 1.8.1.4, 1.2.4.2), encoded by lpdA and sucA and sucB. Rhea 27789, 27788; KEGG R08549; MetaNetX MNXR95655.
- Citrate => Acetate + Oxaloacetate in the cytosol. Citrate lyase (EC 4.1.3.6), encoded by (citF and citE and citD) and ybdU. Rhea 10763, 10762; KEGG R00362; MetaNetX MNXR96731.
- L-Malate + O2 <=> Hydrogen peroxide + Oxaloacetate in the cytosol. Malate oxidase (EC 1.1.5.4), no gene assigned. Rhea 10513, 10512; KEGG R00360; MetaNetX MNXR101715.
- L-Malate + Ubiquinone-8 => Oxaloacetate + Ubiquinol-8 in the cytosol. Malate dehydrogenase (ubiquinone 8 as acceptor), encoded by yojH. Rhea 29084, 29086; MetaNetX MNXR101440.
- L-Malate + Menaquinone 8 => Menaquinol 8 + Oxaloacetate in the cytosol. Malate dehydrogenase (menaquinone 8 as acceptor), encoded by yojH. Rhea 29090, 29089; MetaNetX MNXR101441.
- Fumarate + Menaquinol 8 => Menaquinone 8 + Succinate in the cytosol. Fumarate reductase, encoded by frdD and frdC and frdB and frdA. Rhea 29216, 29215; MetaNetX MNXR99637.